# KIF5A
Type: protein
Organism: Homo sapiens
Identifier: Q12840
Protein name: Kinesin heavy chain isoform 5A

Targets:
KIF5A up-regulates Organelle_transport (phenotype) (indirect). PMID 9438838
KIF5A up-regulates Plus-end directed sliding movement (phenotype) (indirect). PMID 19773780
KIF5A up-regulates the activity of DLG4 by binding. PMID 31753031